Candidate Mus musculus genes, from OCR of the figure and alias matching: Sfrp1, Il1, Tnf

Caption: A schematic diagram of the effects of EPA in macrophages. In ox-LDL-induced foam cells, EPA suppressed miR-1a-3p activity, thus increasing the expression of sFRP1, which downregulated the activation of the Wnt/PCP-JNK axis. Therefore, inflammatory responses and oxidative stress were suppressed in atherosclerosis.
Paper: Highly Purified Eicosapentaenoic Acid Alleviates the Inflammatory Response and Oxidative Stress in Macrophages during Atherosclerosis via the miR-1a-3p/sFRP1/Wnt/PCP-JNK Pathway. Tongtong Zang, et al. Oxid Med Cell Longev. 2022;2022:9451058. PMC9021996, F6
Pathway figure: Highly Purified Eicosapentaenoic Acid Alleviates the Inflammatory Response and Oxidative Stress in Macrophages during Atherosclerosis via the miR-1a-3p/sFRP1/Wnt/PCP-JNK Pathway
